Type: synthetic organic

Targets:
mGlu1 receptor [GRM1] (antagonist; pKi 7.8; human; PMID 9680254)
mGlu2 receptor [Grm2] (antagonist; pKi 7.7-9.0; rat; PMID 9504391, 10884552)
mGlu2 receptor [GRM2] (antagonist; pKi 8.6; human; PMID 10530814)
mGlu3 receptor [Grm3] (antagonist; pKi 8.0; rat; PMID 10884552)
mGlu3 receptor [GRM3] (antagonist; pKi 8.9; human; PMID 10530814)
mGlu4 receptor [GRM4] (antagonist; pIC50 4.7; human; PMID 8532170)
mGlu5 receptor [GRM5] (antagonist; pIC50 5.1; human; PMID 9680254)
mGlu7 receptor [GRM7] (antagonist; pKi 6.7; human; PMID 11138847)
mGlu8 receptor [GRM8] (antagonist; pIC50 6.8; human; PMID 9680254)

Ligand: LY341495